A KEGG ortholog group

Diseases:
- Infection-induced acute encephalopathy (H02536)

Functional classification:
- KEGG Orthology (KO) > Brite Hierarchies > Protein families: genetic information processing > Membrane trafficking
- KEGG Orthology (KO) > Brite Hierarchies > Protein families: signaling and cellular processes > Transporters
- Membrane trafficking > Endocytosis > Clathrin-mediated endocytosis > Others
- Transporters > Major facilitator superfamily (MFS) > Sugar transporters > N-Acetylglucosamine transporter (NAG-T) family

This ortholog is MFS transporter, NAG-T family, unc-93 homolog B.
KEGG ortholog K26150
Symbol: UNC93B

Genes in model organisms:
- Homo sapiens (human): UNC93B1
- Mus musculus (house mouse): Unc93b1
- Rattus norvegicus (rat): Unc93b1
- Danio rerio (zebrafish): unc93b1

Cross-references:
- GO: 0035325
- TC: 2.A.1.58.7

References:
- Kashuba VI et al. hUNC93B1: a novel human gene representing a new gene family and encoding an unc-93-like protein. Gene 283:209-17 (2002) doi:10.1016/s0378-1119(01)00856-3
